EC 3.1.1.107: apo-salmochelin esterase (BRENDA)

Protein in Escherichia coli: iroE (A0A0H2V871) [Larsen 2006, Lin 2005]
Natural substrates and products in Escherichia coli: diglucosyl-enterobactin + H2O -> diglucosyl-(2,3-dihydroxybenzoylserine)3 [Larsen 2006, Lin 2005]; enterobactin + H2O -> N-(2,3-dihydroxybenzoyl)-L-serine trimer [Larsen 2006, Lin 2005]; monoglucosyl-enterobactin + H2O -> monoglucosyl-(2,3-dihydroxybenzoylserine)3 [Larsen 2006, Lin 2005]; salmochelin S4 + H2O -> salmochelin S2 [Larsen 2006]; triglucosyl-enterobactin + H2O -> triglucosyl-(2,3-dihydroxybenzoylserine)3 [Larsen 2006, Lin 2005]
Substrates and products in Escherichia coli: enterobactin + H2O -> N-(2,3-dihydroxybenzoyl)-L-serine trimer (the enzyme prefers apo siderophores as substrates, and tends to hydrolyze the trilactone just once to produce linearized trimers) [Lin 2005]; ferric diglucosyl-enterobactin + H2O -> ferric diglucosyl-(2,3-dihydroxybenzoylserine)3 [Lin 2005]; ferric enterobactin + H2O -> ferric N-(2,3-dihydroxybenzoyl)-L-serine trimer [Lin 2005]; ferric monoglucosyl-enterobactin + H2O -> ferric monoglucosyl-(2,3-dihydroxybenzoylserine)3 [Lin 2005]; ferric triglucosyl-enterobactin + H2O -> triglucosyl-(2,3-dihydroxybenzoylserine)3 [Lin 2005]; the enzyme hydrolyzes the Fe3+-bound siderophores very inefficiently. The enzyme hydrolyzes apo forms of siderophores more efficiently than Fe3+-bound ones [Lin 2005]
Inhibitors (-) in Escherichia coli: diisopropyl fluorophosphonate [Larsen 2006]
KM in Escherichia coli: 0.0034 mM for ferric enterobactin (at pH 7.5 and 23°C) [Lin 2005]; 0.0046 mM for ferric diglucosyl-enterobactin (at pH 7.5 and 23°C) [Lin 2005]; 0.0048 mM for ferric monoglucosyl-enterobactin (at pH 7.5 and 23°C) [Lin 2005]; 0.016 mM for enterobactin (at pH 7.5 and 23°C) [Lin 2005]; 0.016 mM for ferric triglucosyl-enterobactin (Km above 0.016 mM, at pH 7.5 and 23°C) [Lin 2005]; 0.029 mM for monoglucosyl-enterobactin (at pH 7.5 and 23°C) [Lin 2005]; 0.039 mM for diglucosyl-enterobactin (at pH 7.5 and 23°C) [Lin 2005]; 0.155 mM for triglucosyl-enterobactin (at pH 7.5 and 23°C) [Lin 2005]
kcat in Escherichia coli: 0.04 s-1 for ferric diglucosyl-enterobactin (at pH 7.5 and 23°C) [Lin 2005]; 0.05 s-1 for ferric enterobactin (at pH 7.5 and 23°C) [Lin 2005]; 0.05 s-1 for ferric monoglucosyl-enterobactin (at pH 7.5 and 23°C) [Lin 2005]; 0.13 s-1 for ferric triglucosyl-enterobactin (turnover number above 0.13 1/sec, at pH 7.5 and 23°C) [Lin 2005]; 5.33 s-1 for diglucosyl-enterobactin (at pH 7.5 and 23°C) [Lin 2005]; 6.25 s-1 for enterobactin (at pH 7.5 and 23°C) [Lin 2005]; 7.17 s-1 for monoglucosyl-enterobactin (at pH 7.5 and 23°C) [Lin 2005]; 7.5 s-1 for triglucosyl-enterobactin (at pH 7.5 and 23°C) [Lin 2005]
kcat/KM in Escherichia coli: 8.3 mM-1 s-1 for ferric diglucosyl-enterobactin (at pH 7.5 and 23°C) [Lin 2005]; 8.3 mM-1 s-1 for ferric triglucosyl-enterobactin (at pH 7.5 and 23°C) [Lin 2005]; 11.7 mM-1 s-1 for ferric monoglucosyl-enterobactin (at pH 7.5 and 23°C) [Lin 2005]; 15 mM-1 s-1 for ferric enterobactin (at pH 7.5 and 23°C) [Lin 2005]; 50 mM-1 s-1 for triglucosyl-enterobactin (at pH 7.5 and 23°C) [Lin 2005]; 133 mM-1 s-1 for diglucosyl-enterobactin (at pH 7.5 and 23°C) [Lin 2005]; 233 mM-1 s-1 for monoglucosyl-enterobactin (at pH 7.5 and 23°C) [Lin 2005]; 383 mM-1 s-1 for enterobactin (at pH 7.5 and 23°C) [Lin 2005]
Localisation in Escherichia coli: periplasm [Larsen 2006, Lin 2005]
Variants in Escherichia coli: D250A (the mutant shows 59% activity with enterobactin and 72% activity with diglucosyl-enterobactin compared to the wild type enzyme) [Larsen 2006]; D250N (the mutant shows 72% activity with enterobactin and 62% activity with diglucosyl-enterobactin compared to the wild type enzyme) [Larsen 2006]; D90A (the mutant shows 0.4% activity with enterobactin and 0.56% activity with diglucosyl-enterobactin compared to the wild type enzyme) [Larsen 2006]; D90N (the mutant shows 1.5% activity with enterobactin and 1.5% activity with diglucosyl-enterobactin compared to the wild type enzyme) [Larsen 2006]; E253A (the mutant shows 78% activity with enterobactin and 86% activity with diglucosyl-enterobactin compared to the wild type enzyme) [Larsen 2006]; E253Q (the mutant shows 92% activity with enterobactin and 97% activity with diglucosyl-enterobactin compared to the wild type enzyme) [Larsen 2006]; H287A (inactive) [Larsen 2006]; R130K (the mutant shows 0.036% activity with enterobactin and 0.41% activity with diglucosyl-enterobactin compared to the wild type enzyme) [Larsen 2006]; R130Q (inactive) [Larsen 2006]; S189A (inactive) [Larsen 2006]; S245D (the mutant shows 60% activity with enterobactin and 60% activity with diglucosyl-enterobactin compared to the wild type enzyme) [Larsen 2006]; S245E (the mutant shows 84% activity with enterobactin and 66% activity with diglucosyl-enterobactin compared to the wild type enzyme) [Larsen 2006]
Subunits in Escherichia coli: monomer (1 * 30800, calculated from amino acid sequence) [Larsen 2006]; x * 35000, SDS-PAGE [Lin 2005]
Crystal structure in Escherichia coli: native enzyme and enzyme in complex with diisopropyl fluorophosphonate, sitting drop vapor diffusion method, using 6-10% (w/v) PEG 3350 and 100 mM HEPES (pH 7.5) [Larsen 2006]
Cloning in Escherichia coli: expressed in Escherichia coli BL21(DE3) cells [Larsen 2006, Lin 2005]
Purification in Escherichia coli: Ni-NTA column chromatography and Superdex S200 gel filtration [Larsen 2006]; Ni-NTA column chromatography [Lin 2005]
Names used in Escherichia coli: enterobactin hydrolase [Larsen 2006]; iroE [Larsen 2006, Lin 2005]

Protein in Escherichia coli CFT073: iroE (A0A0H2V871) [Larsen 2006, Lin 2005]
Natural substrates and products in Escherichia coli CFT073: diglucosyl-enterobactin + H2O -> diglucosyl-(2,3-dihydroxybenzoylserine)3 [Larsen 2006, Lin 2005]; enterobactin + H2O -> N-(2,3-dihydroxybenzoyl)-L-serine trimer [Larsen 2006, Lin 2005]; monoglucosyl-enterobactin + H2O -> monoglucosyl-(2,3-dihydroxybenzoylserine)3 [Larsen 2006, Lin 2005]; salmochelin S4 + H2O -> salmochelin S2 [Larsen 2006]; triglucosyl-enterobactin + H2O -> triglucosyl-(2,3-dihydroxybenzoylserine)3 [Larsen 2006]
Substrates and products in Escherichia coli CFT073: enterobactin + H2O -> N-(2,3-dihydroxybenzoyl)-L-serine trimer (the enzyme prefers apo siderophores as substrates, and tends to hydrolyze the trilactone just once to produce linearized trimers) [Lin 2005]; the enzyme hydrolyzes the Fe3+-bound siderophores very inefficiently. The enzyme hydrolyzes apo forms of siderophores more efficiently than Fe3+-bound ones [Lin 2005]

References:
[Larsen 2006] Larsen, N.; Lin, H.; Wei, R.; Fischbach, M.; Walsh, C. Structural characterization of enterobactin hydrolase IroE (2006), Biochemistry, 45, 10184-10190 .
[Lin 2005] Lin, H.; Fischbach, M.; Liu, D.; Walsh, C. In vitro characterization of salmochelin and enterobactin trilactone hydrolases IroD, IroE, and Fes (2005), J. Am. Chem. Soc., 127, 11075-11084 .